Hydroperoxydocosapentaenoate

SwissLipids class SLM:000782310.
Parent class: Docosanoid derivatives
ChEBI: CHEBI:157771
Lipid structures in the class: 4